Organism: Homo sapiens
Source: CollecTRI2
Regulator class: DNA-binding transcription factor
Content: signed links from curated resources and from text mining of abstracts (ExTRI2); counts in brackets are statements of an increase or a decrease

Activated targets (4):
- HSP90AB1 (heat shock protein 90 alpha family class B member 1): ExTRI2; PMID 30621721
- LINC00313 (long independently transcribed non-coding RNA 313): ExTRI2; PMID 31427569
- PGM5 (phosphoglucomutase 5): ExTRI2; PMID 38074999
- UPF1 (UPF1 RNA helicase and ATPase): ExTRI2; PMID 31427569

Targets with no sign in the literature, given a positive sign by the database's default rules (3):
- EGFR (epidermal growth factor receptor): ExTRI2; PMID 35958343
- CAMTA1 (calmodulin binding transcription activator 1): ExTRI2; PMID 38074999
- ZIC1 (Zic family zinc finger 1): ExTRI2; PMID 8682319

Regulator: ZIC4 (Zic family zinc finger 4)
